Curated chemical-gene interactions, Comparative Toxicogenomics Database
Organism: Homo sapiens

Effects on cell and tissue processes:
- [[[[[Felbamate results in increased xenobiotic metabolic process] which results in increased oxidation of SCH 54388] which results in increased chemical synthesis of the compound] which results in increased chemical synthesis of hydratropic aldehyde] which results in increased glutathionylation of hydratropic aldehyde] which results in increased cellular detoxification of aldehyde, in Liver (PMID 35786679)
- [[Felbamate results in increased xenobiotic metabolic process] which results in increased oxidation of SCH 54388] which results in increased chemical synthesis of the compound, in Liver (PMID 35786679)
- [[[Felbamate results in increased xenobiotic metabolic process] which results in increased oxidation of SCH 54388] which results in increased chemical synthesis of the compound] which results in increased chemical synthesis of 3-carbamoyloxy-2-phenylpropionic acid, in Liver (PMID 35786679)
- [[[Felbamate results in increased xenobiotic metabolic process] which results in increased oxidation of SCH 54388] which results in increased chemical synthesis of the compound] which results in increased chemical synthesis of 4-hydroxy-5-phenyl-1,3-oxazaperhydroin-2-one, in Liver (PMID 35786679)
- [[[Felbamate results in increased xenobiotic metabolic process] which results in increased oxidation of SCH 54388] which results in increased chemical synthesis of the compound] which results in increased chemical synthesis of hydratropic aldehyde, in Liver (PMID 35786679)
- [[[[Felbamate results in increased xenobiotic metabolic process] which results in increased oxidation of SCH 54388] which results in increased chemical synthesis of the compound] which results in increased chemical synthesis of hydratropic aldehyde] which results in increased glutathionylation of hydratropic aldehyde, in Liver (PMID 35786679)

Compound: 3-carbamoyl-2-phenylpropionaldehyde (MeSH C104537)
